Reaction: (R)-2-methylpyrrolidine:NADP+ 2-oxidoreductase
KEGG reaction R10730

## Equation
(R)-2-Methylpyrrolidine + NADP+ <=> 2-Methyl-1-pyrroline + NADPH + H+

## Compounds
* NADPH (C00005, C21H30N7O17P3)
* NADP+ (C00006, C21H29N7O17P3)
* H+ (C00080, H)
* 2-Methyl-1-pyrroline (C20808, C5H9N)
* (R)-2-Methylpyrrolidine (C20809, C5H11N)

## Substrate-product pairs
* NADPH / NADP+ (RC00001)
* 2-Methyl-1-pyrroline / (R)-2-Methylpyrrolidine (RC03260)

## Enzymes
* 2-methyl-1-pyrroline reductase (EC 1.5.1.48)

## Cross-references
* RHEA: 41407
